MNXR145980: Phosphatidylglycerol phosphate phosphatase (n-C16:0)

Reaction: dipalmitoyl phosphatidylglycerol + phosphate = Phosphatidylglycerophosphate (dihexadecanoyl, n-C16:0) + H2O
Mass and charge balanced.
Compounds:
- dipalmitoyl phosphatidylglycerol (MNXM734041; chebi:60724), C38H75O10P, charge 0, SMILES CCCCCCCCCCCCCCCC(=O)OCC(COP(=O)(O)OCC(O)CO)OC(=O)CCCCCCCCCCCCCCC
- phosphate (MNXM9; chebi:43474), HO4P, charge -2, SMILES [H]OP(=O)([O-])[O-]
- Phosphatidylglycerophosphate (dihexadecanoyl, n-C16:0) (MNXM734044; biggM:pgp160), C38H74O13P2, charge -2, SMILES CCCCCCCCCCCCCCCC(=O)OCC(COP(=O)([O-])OCC(O)COP(=O)([O-])O)OC(=O)CCCCCCCCCCCCCCC
- H2O (WATER; mnx:WATER), H2O, charge 0, SMILES [H]O[H]
EC numbers: 3.1.3.27 (phosphatidylglycerophosphatase)

The same reaction in each source database:
- BiGG PGPP160 (Phosphatidylglycerol phosphate phosphatase (n-C16:0)): Phosphatidylglycerol (dihexadecanoyl, n-C16:0) + Phosphate = H2O H2O + Phosphatidylglycerophosphate (dihexadecanoyl, n-C16:0)
- BiGG PGPP160pp (Phosphatidylglycerol phosphate phosphatase (periplasm, n-C16:0)): Phosphatidylglycerol (dihexadecanoyl, n-C16:0) + Phosphate = H2O H2O + Phosphatidylglycerophosphate (dihexadecanoyl, n-C16:0)
- BiGG PGPP_PALM_PALM_h (Phosphatidylglycerol phosphate phosphatase (16:0/16:0) chloroplast): Phosphate + Phosphatidylglycerol (dihexadecanoyl, n-C16:0) = H2O H2O + Phosphatidylglycerophosphate (dihexadecanoyl, n-C16:0)
- BiGG PGPP_PALM_PALM_m (Phosphatidylglycerol phosphate phosphatase (16:0/16:0) mitochondria): Phosphate + Phosphatidylglycerol (dihexadecanoyl, n-C16:0) = H2O H2O + Phosphatidylglycerophosphate (dihexadecanoyl, n-C16:0)
- VMH PGPP160: Water + Phosphatidylglycerophosphate (dihexadecanoyl, n-C16:0) => hydrogenphosphate + Phosphatidylglycerol (dihexadecanoyl, n-C16:0)
